MNXR192035: D-Glucitol:NADP+ 1-oxidoreductase

Reaction: alpha-D-glucose + H(+) + NADPH = NADP(+) + D-sorbitol
Mass and charge balanced.
Compounds:
- alpha-D-glucose (MNXM1105027; chebi:17925), C6H12O6, charge 0, SMILES OC[C@H]1O[C@H](O)[C@H](O)[C@@H](O)[C@@H]1O
- H(+) (MNXM1; mnx:PROTON), H, charge 1, SMILES [H+]
- NADPH (MNXM738702; chebi:57783), C21H26N7O17P3, charge -4, SMILES NC(=O)C1=CN([C@@H]2O[C@H](COP(=O)([O-])OP(=O)([O-])OC[C@H]3O[C@@H](N4C=NC5=C4N=CN=C5N)[C@H](OP(=O)([O-])[O-])[C@@H]3O)[C@@H](O)[C@H]2O)C=CC1
- NADP(+) (MNXM5; chebi:58349), C21H25N7O17P3, charge -3, SMILES NC(=O)C1=CC=C[N+]([C@@H]2O[C@H](COP(=O)([O-])OP(=O)([O-])OC[C@H]3O[C@@H](N4C=NC5=C4N=CN=C5N)[C@H](OP(=O)([O-])[O-])[C@@H]3O)[C@@H](O)[C@H]2O)=C1
- D-sorbitol (MNXM736685; chebi:17924), C6H14O6, charge 0, SMILES OC[C@@H](O)[C@@H](O)[C@H](O)[C@@H](O)CO
EC numbers: 1.1.1.2 (alcohol dehydrogenase (NADP(+))); 1.1.1.21 (aldose reductase)

The same reaction in each source database:
- BiGG SBTRh (D-Glucitol:NADP+ 1-oxidoreductase): Alpha-D-glucose + H+ + Nicotinamide adenine dinucleotide phosphate - reduced = Nicotinamide adenine dinucleotide phosphate + D-Sorbitol
- KEGG R01787 (D-glucitol:NADP+ 1-oxidoreductase): D-Sorbitol + NADP+ <=> alpha-D-Glucose + NADPH + H+
- SABIO-RK 1878: NADP+ + D-Sorbitol = H+ + NADPH + alpha-D-Glucose
- ModelSEED rxn34768 (D-Glucitol:NADP+ 1-oxidoreductase; R_SBTRh): NADP + Sorbitol = NADPH + H+ + alpha-D-Glucose
